rrm2b (ZFIN:ZDB-GENE-030616-614)
GO-CAM causal activity model. Organism: Danio rerio.

Annotated activities:
- rrm2b acts causally upstream of or within DNA damage response [PMID 21194559]
Other statements:
- rrm2b (located in cytoplasm) [PMID 21194559]